RBH2 (SGD:S000003791)
GO-CAM causal activity model. Organism: Saccharomyces cerevisiae S288C.

Annotated activities:
- RBH2 acts in hexose catabolic process [mutant phenotype: PMID 23185390]
- RBH2 has no recorded molecular function [no data found: GO_REF:0000015]
Other statements:
- RBH2 has no recorded location [no data found: GO_REF:0000015]